Ankyrin repeat and MYND domain-containing protein 2 (gene ANKMY2, UniProt Q0VCS9, BMDBP02445)

Organism: Bos taurus
Type: enzyme
General function: Involved in zinc ion binding
Specific function: May be involved in the trafficking of signaling proteins to the cilia.

Associated metabolites:
Zinc